Figure 2 A illustrated the interaction of the genomic and acute estrogen signaling pathways in regulating nitric oxide (NO) signaling
Estrogen Signaling and Cardiovascular Disease. Elizabeth Murphy. Circ Res. ;109(6):687-696. PMC3398381, Figure 2

Figure 2 A illustrated the interaction of the genomic and acute estrogen signaling pathways in regulating nitric oxide (NO) signaling. Estrogen (E2) can bind to ER resulting in dimerization and activation of gene transcription. Nitric oxide synthase (NOS) expression has been reported to be regulated by E2 and females have been shown to have higher levels of NOS than males. In addition, E2 active via rapid signaling pathways can activate the PI3K pathway regulating in phosphorylation and activation of NOS.Figure 2B illustrates how this signaling might be altered with aging and disease and provides a possible explanation as to why HRT failed to protect in post-menopausal women. Tetrahydropterin (BH4) is a cofactor for NOS and in the absence of BH4, NOS now generates ROS rather than NO.
